Network: Classical pathway of complement cascade, C4/C2 to C3 convertase formation
KEGG network element N01487, Homo sapiens
Type: Reference

Definition:
[C4,C2] -- ((C1QA,C1QB,C1QC)+C1R+C1S) -> [C4b,C2a] -> (C4b+C2a)

Steps:
1. [C4,C2] ([(C4A, C4B), C2]) is converted or moved to [C4b,C2a] ([Complement component 4b, Complement component 2a]) by ((C1QA,C1QB,C1QC)+C1R+C1S) ((C1QA, C1QB, C1QC)+C1R+C1S).
2. [C4b,C2a] leads to (C4b+C2a) (Complement component 4b+Complement component 2a).

Metabolites:
Complement component 4b (C22542)
Complement component 2a (C22531)

Genes:
C4A; complement C4A (Rodgers blood group) (GeneID 720)
C4B; complement C4B (Chido blood group) (GeneID 721)
C2; complement C2 (GeneID 717)
C1QA; complement C1q A chain (GeneID 712)
C1QB; complement C1q B chain (GeneID 713)
C1QC; complement C1q C chain (GeneID 714)
C1R; complement C1r (GeneID 715)
C1S; complement C1s (GeneID 716)

Network maps:
Complement cascade (nt06513)
SARS coronavirus 2 (SARS-CoV-2) (nt06171)
Kaposi sarcoma-associated herpesvirus (KSHV) (nt06164)

Pathways:
Complement and coagulation cascades (hsa04610)

References:
Merle NS et al. Complement System Part I - Molecular Mechanisms of Activation and Regulation. Front Immunol 6:262 (2015) doi:10.3389/fimmu.2015.00262
